Reaction: H(+) (MNXM1) + O2 (MNXM735438) + NADPH (MNXM738702) + 5Beta-Cholestane-3Alpha,7Alpha,24,26-Tetrol (MNXM744562) = NADP(+) (MNXM5) + 3Alpha,7Alpha,24-Trihydroxy-5Beta-Cholestan-26-Al (MNXM744540) + 2 H2O (WATER)
Mass and charge balanced.
Compounds:
- H(+) (MNXM1; mnx:PROTON), H, charge 1, SMILES [H+]
- O2 (MNXM735438; chebi:15379), O2, charge 0, SMILES O=O
- NADPH (MNXM738702; chebi:57783), C21H26N7O17P3, charge -4, SMILES NC(=O)C1=CN([C@@H]2O[C@H](COP(=O)([O-])OP(=O)([O-])OC[C@H]3O[C@@H](N4C=NC5=C4N=CN=C5N)[C@H](OP(=O)([O-])[O-])[C@@H]3O)[C@@H](O)[C@H]2O)C=CC1
- 5Beta-Cholestane-3Alpha,7Alpha,24,26-Tetrol (MNXM744562; biggM:M01079), C27H48O4, charge 0, SMILES CC(CO)C(O)CC[C@@H](C)C1CCC2C3C(CC[C@@]21C)[C@@]1(C)CC[C@@H](O)CC1C[C@H]3O
- NADP(+) (MNXM5; chebi:58349), C21H25N7O17P3, charge -3, SMILES NC(=O)C1=CC=C[N+]([C@@H]2O[C@H](COP(=O)([O-])OP(=O)([O-])OC[C@H]3O[C@@H](N4C=NC5=C4N=CN=C5N)[C@H](OP(=O)([O-])[O-])[C@@H]3O)[C@@H](O)[C@H]2O)=C1
- 3Alpha,7Alpha,24-Trihydroxy-5Beta-Cholestan-26-Al (MNXM744540; biggM:M00753), C27H46O4, charge 0, SMILES CC(C=O)C(O)CC[C@@H](C)C1CCC2C3C(CC[C@@]21C)[C@@]1(C)CC[C@@H](O)CC1C[C@H]3O
- H2O (WATER; mnx:WATER), H2O, charge 0, SMILES [H]O[H]

The same reaction in each source database:
- BiGG: 2 H2O H2O + Nicotinamide adenine dinucleotide phosphate + 3Alpha,7Alpha,24-Trihydroxy-5Beta-Cholestan-26-Al = H+ + Nicotinamide adenine dinucleotide phosphate - reduced + O2 O2 + 5Beta-Cholestane-3Alpha,7Alpha,24,26-Tetrol
- VMH: O2 + h + Nicotinamide adenine dinucleotide phosphate - reduced + 5Beta-Cholestane-3Alpha,7Alpha,24,26-Tetrol => 2 Water + Nicotinamide adenine dinucleotide phosphate + 3Alpha,7Alpha,24-Trihydroxy-5Beta-Cholestan-26-Al

Names: Cholestanetriol 26-Monooxygenase

Source identifiers: BiGG HMR_1749, VMH HMR_1749
MetaNetX MNXR158441
